Regulon: MalR regulon
Species: Macrococcus caseolyticus JCSC5402
Database: RegPrecise 3
Biological process: Maltose utilization; Maltodextrin utilization
Effector: Maltose
Regulator family: LacI
Regulator locus tag: MCCL_0356
Regulog: MalR - Staphylococcaceae
Regulator type: Transcription factor
Regulation mode: repressor
Size: 10 genes in 1 operons
Method: comparative genomics reconstruction; positions are relative to the first gene's start codon

Regulated operons:
- mdxE-mdxF-mdxG-malR-MCCL_0357-gfoA-gfoB-gfoI-mdxK-malA. Site: TTATGCAATCGTTTGCAAAA at -110 (score 6.7). Genes: mdxE (MCCL_0353): Maltose/maltodextrin ABC transporter, substrate binding protein; mdxF (MCCL_0354): Maltose/maltodextrin ABC transporter, permease protein; mdxG (MCCL_0355): Maltose/maltodextrin ABC transporter, permease protein; malR (MCCL_0356): Maltose operon transcriptional repressor MalR, LacI family; MCCL_0357: trehalosemaltose utilization protein; gfoA (MCCL_0358): putative glucose dehydrogenase A; gfoB (MCCL_0359): putative glucose dehydrogenase B; gfoI (MCCL_0360): putative sugar isomerase; mdxK (MCCL_0361): Maltose/maltodextrin transport ATP-binding protein; malA (MCCL_0362): Alpha-glucosidase (EC 3.2.1.20).
